# Copper transporter (Ctr) (TC 1.A.56)
Organism: Homo sapiens
Source: UniProt family, family

Members (2):
SLC31A1, SLC31A2